Calcipotriol hydrate (JAN)
KEGG drug D10198
Also called: Calcipotriol monohydrate; Calcipotriene hydrate; Dovonex (TN)

## Properties
* Formula: C27H40O3. H2O
* Exact mass: 430.3083
* Mol weight: 430.62

## Efficacy
* Antipsoriatic, Vitamin D receptor agonist

## Diseases
* Plaque psoriasis

## Targets
* NR1I1 (VDR)

## Pathways of the targets
* Endocrine and other factor-regulated calcium reabsorption (hsa04961)
* Mineral absorption (hsa04978)

## Class
* Gastrointestinal agent
* DG01607  Vitamin D derivatives
* DG01606  Activated vitamin D3

## Classification
* Anatomical Therapeutic Chemical (ATC) classification > D DERMATOLOGICALS > D05 ANTIPSORIATICS > D05A ANTIPSORIATICS FOR TOPICAL USE > D05AX Other antipsoriatics for topical use > D05AX02 Calcipotriol
* USP drug classification > Dermatological Agents > Dermatological Agents, Other > Psoriasis Agents > Calcipotriene
* Drug groups > Gastrointestinal agent > DG01607  Vitamin D derivatives > DG01606  Activated vitamin D3 > DG00394  Calcipotriol
* Target-based classification of drugs > Nuclear receptors > Thyroid hormone like receptors > Vitamin D3 like receptor > NR1I1 (VDR)

## Comment
* synthetic derivative of Calcitriol
* ATC code: D05AX02
* Chemical structure group: DG00394
* Product (DG00394): D01125<JP/US> D10198<US>
* Product (mixture): D10534<JP/US>

## Cross-references
* CAS: 147657-22-5
* PubChem: 163312231
